dTDP-4-acetamido-4,6-dideoxy-alpha-D-galactose:lipid II 4-acetamido-4,6-dideoxy-D-galactosyltransferase
KEGG reaction R10303

Equation
N-Acetyl-beta-D-mannosaminuronosyl-(1->4)-N-acetyl-alpha-D-glucosaminyl-diphospho-ditrans,octacis-undecaprenol + dTDP-4-acetamido-4,6-dideoxy-alpha-D-galactose <=> 4-Acetamido-4,6-dideoxy-alpha-D-galactosyl-(1->4)-N-acetyl-beta-D-mannosaminuronosyl-(1->4)-N-acetyl-alpha-D-glucosaminyl-diphospho-ditrans,octacis-undecaprenol + dTDP

Compounds
  dTDP (C00363, C10H16N2O11P2)
  dTDP-4-acetamido-4,6-dideoxy-alpha-D-galactose (C20415, C18H29N3O15P2)
  N-Acetyl-beta-D-mannosaminuronosyl-(1->4)-N-acetyl-alpha-D-glucosaminyl-diphospho-ditrans,octacis-undecaprenol (C20497, C71H116N2O18P2)
  4-Acetamido-4,6-dideoxy-alpha-D-galactosyl-(1->4)-N-acetyl-beta-D-mannosaminuronosyl-(1->4)-N-acetyl-alpha-D-glucosaminyl-diphospho-ditrans,octacis-undecaprenol (C20498, C79H129N3O22P2)

Substrate-product pairs
  dTDP / dTDP-4-acetamido-4,6-dideoxy-alpha-D-galactose (RC00005)
  N-Acetyl-beta-D-mannosaminuronosyl-(1->4)-N-acetyl-alpha-D-glucosaminyl-diphospho-ditrans,octacis-undecaprenol / 4-Acetamido-4,6-dideoxy-alpha-D-galactosyl-(1->4)-N-acetyl-beta-D-mannosaminuronosyl-(1->4)-N-acetyl-alpha-D-glucosaminyl-diphospho-ditrans,octacis-undecaprenol (RC00049)

Enzymes
  TDP-N-acetylfucosamine:lipid II N-acetylfucosaminyltransferase (EC 2.4.1.325)

Orthologs
  dTDP-N-acetylfucosamine:lipid II N-acetylfucosaminyltransferase (wecF, rffT, K12582): E. coli wecF

Comment
  TDP-Fuc4NAc:lipid II Fuc4NAc transferase

Cross-references
  RHEA: 28762
